Selenocysteinyl-tRNA(Sec) biosynthesis in Chlorobium luteolum (strain DSM 273 / BCRC 81028 / 2530) (Pelodictyon luteolum)

Class: Aminoacyl-tRNA biosynthesis

Sub-pathway: L-seryl-tRNA(Sec) from L-serine and tRNA(Sec)
Step 1 of 1: Serine--tRNA ligase, gene serS (Plut_0594), UniProt Q3B5A4, EC 6.1.1.11
  tRNA(Ser) + L-serine + ATP = L-seryl-tRNA(Ser) + AMP + diphosphate + H(+) [RHEA:12292]
  tRNA(Sec) + L-serine + ATP = L-seryl-tRNA(Sec) + AMP + diphosphate + H(+) [RHEA:42580]
  Location: Cytoplasm
  Evidence for the pathway: by sequence model
